ABI2: pathway-derived functional interactions
Reactome functional interaction network. Organism: Homo sapiens.

- ABI2 acts on [activation] ACTR2, ACTR3, ARPC1B, ARPC2, ARPC3, ARPC4, ARPC5.
- ABI2 is acted on by [activation] RAC1.
- ABI2 is functionally linked, without direction, to [same complex] BRK1, CYFIP2, NCKAP1, WASF1.